Curated chemical-gene interactions, Comparative Toxicogenomics Database
Organism: Homo sapiens

The compound results in decreased activity of protein:
- HDAC1, HDAC3, HDAC6 (PMID 15930892)

Compound: trapoxin B (MeSH C067071)
